Organism: Escherichia coli K-12

## Subunits
3-ketoacyl-CoA thiolase_ (fadI, UniProt P76503), EC 2.3.1.16. Involved in transferase activity. Catalyzes the final step of fatty acid oxidation in which acetyl-CoA is released and the CoA ester of a fatty acid two carbons shorter is formed. Strongly involved in the anaerobic degradation of long and medium-chain fatty acids in the presence of nitrate and weakly involved in the aerobic degradation of long- chain fatty acids.
3-ketoacyl-CoA thiolase (fadA, UniProt P21151), EC 2.3.1.16. Catalyzes the final step of fatty acid oxidation in which acetyl-CoA is released and the CoA ester of a fatty acid two carbons shorter is formed. Involved in the aerobic and anaerobic degradation of long-chain fatty acids.

## Reactions catalysed
3-oxo-opc8-coa => OPC6-CoA
3-Oxo-OPC6-CoA => OPC4-CoA
3-oxo-opc4-coa => (+)-7-Isojasmonic acid CoA
a 3-oxoacyl-CoA  + Coenzyme A => Acetyl-CoA + a 2,3,4-saturated fatty acyl CoA 
Acetoacetyl-CoA + Coenzyme A => Acetyl-CoA + Succinyl-CoA
3-Oxodecanoyl-CoA + Coenzyme A => Acetyl-CoA + Lauroyl-CoA
3-Oxohexanoyl-CoA + Coenzyme A => Acetyl-CoA + Octanoyl-CoA
3-Oxododecanoyl-CoA + Coenzyme A => Acetyl-CoA + Decanoyl-CoA
3-Oxotetradecanoyl-CoA + Coenzyme A => Acetyl-CoA + Palmityl-CoA
3-Oxooctanoyl-CoA + Coenzyme A => Acetyl-CoA + Decanoyl-CoA
3-Oxohexadecanoyl-CoA + Coenzyme A => Acetyl-CoA + Stearoyl-CoA
3-Oxooctadecanoyl-CoA + Coenzyme A => Acetyl-CoA + Stearoyl-CoA
Acetoacetyl-CoA + Coenzyme A => 2 Acetyl-CoA
3-Oxodecanoyl-CoA + Coenzyme A => Acetyl-CoA + Octanoyl-CoA
3-Oxooctanoyl-CoA + Coenzyme A => Acetyl-CoA + Hexanoyl-CoA
3-Oxohexanoyl-CoA + Coenzyme A => Acetyl-CoA + Butyryl-CoA
3-Oxotetradecanoyl-CoA + Coenzyme A => Acetyl-CoA + Lauroyl-CoA
3-Oxohexadecanoyl-CoA + Coenzyme A => Acetyl-CoA + Tetradecanoyl-CoA 
3-Oxooctadecanoyl-CoA + Coenzyme A => Acetyl-CoA + Palmityl-CoA

Enzyme or complex: acetyl-CoA C-acyltransferase